Tubb3 (MGI:MGI:107813)
Organism: Mus musculus
Type: Gene Ontology causal activity model

Annotated activities:
- Tubb3 has protein binding; input Capzb [physical interaction: PMID 19806181]
Other statements:
- Tubb3 (located in axon (part of neuron; part of embryo)) [direct assay: PMID 18614158]
- Tubb3 (located in axon) [direct assay: PMID 17761882]
- Tubb3 (located in cell periphery) [direct assay: PMID 24378336]
- Tubb3 (located in cytoplasm (part of neuron)) [direct assay: PMID 19036983]
- Tubb3 (located in cytoplasm) [direct assay: PMID 23090999]
- Tubb3 (located in intracellular anatomical structure (part of neuron)) [direct assay: PMID 16892058]
- Tubb3 (located in microtubule cytoskeleton (part of neuroblast (sensu Vertebrata); part of otocyst)) [direct assay: PMID 15003631]
- Tubb3 (located in neuronal cell body) [direct assay: PMID 23284756]